Delta(6)-protoilludene synthase
Rhea reaction RHEA:34695

Enzyme classification: EC 4.2.3.135, Delta(6)-protoilludene synthase
Equation: (2E,6E)-farnesyl diphosphate = Delta(6)-protoilludene + diphosphate
Left side:
- (2E,6E)-farnesyl diphosphate [2-trans,6-trans-farnesyl diphosphate(3−)]: CHEBI:175763; formula C15H25O7P2, charge -3; SMILES CC(C)=CCC/C(C)=C/CC/C(C)=C/COP(=O)([O-])OP(=O)([O-])[O-]
Right side:
- Delta(6)-protoilludene [Δ6-protoilludene]: CHEBI:68655; formula C15H24, charge 0; SMILES CC1=C2CC[C@]2(C)[C@H]2CC(C)(C)C[C@H]2C1
- diphosphate [diphosphate(3−)]: CHEBI:33019; formula HO7P2, charge -3; SMILES O=P([O-])([O-])OP(=O)([O-])O
Reaction SMILES (left to right): CC(C)=CCC/C(C)=C/CC/C(C)=C/COP(=O)([O-])OP(=O)([O-])[O-]>>[H][C@]12C/C(C)=C3/CC[C@]3(C)[C@@]1([H])CC(C)(C)C2.O=P([O-])([O-])OP(=O)([O-])O
Status: approved, chemically balanced.
Cross-references: MetaCyc RXN-13761; KEGG R10271

Enzymes curated in Swiss-Prot (12 proteins, 8 organisms):
- Armillaria gallica (Bulbous honey fungus) (Armillaria bulbosa): PRO1, Delta(6)-protoilludene synthase (P0DL13; experimental; PMID:21148562)
- Cyclocybe aegerita (Black poplar mushroom) (Agrocybe aegerita): Agr6, Delta(6)-protoilludene synthase (A0A5Q0QN66; physiological direction left-to-right; experimental; PMID:32233445); Agr7, Delta(6)-protoilludene synthase (A0A5Q0QNH9; physiological direction left-to-right; experimental; PMID:32233445)
- Dendrothele bispora (strain CBS 962.96): K435DRAFT_659367, Delta(6)-protoilludene synthase K435DRAFT_659367 (A0A4S8MAF3; physiological direction left-to-right; experimental; PMID:32233445)
- Heterobasidion irregulare (strain TC 32-1): HETIRDRAFT_454193, Delta(6)-protoilludene synthase HETIRDRAFT_454193 (W4JX79; physiological direction left-to-right; experimental; PMID:32233445)
- Hypholoma sublateritium (strain FD-334 SS-4): HYPSUDRAFT_138665, Delta(6)-protoilludene synthase HYPSUDRAFT_138665 (A0A0D2L718; physiological direction left-to-right; experimental; PMID:32233445)
- Postia placenta (strain ATCC 44394 / Madison 698-R) (Brown rot fungus) (Poria monticola): STS-08, Delta(6)-protoilludene synthase 8 (A0A348B784; physiological direction left-to-right; experimental; PMID:30105900); STS-18, Delta(6)-protoilludene synthase 18 (A0A348B790; physiological direction left-to-right; experimental; PMID:30105900)
- Stereum hirsutum (strain FP-91666) (White-rot fungus): STEHIDRAFT_25180, Delta(6)-protoilludene synthase STEHIDRAFT_25180 (P9WEW0; physiological direction left-to-right; experimental; PMID:24166732, PMID:26239156); STEHIDRAFT_64702, Delta(6)-protoilludene synthase STEHIDRAFT_64702 (P9WEW1; physiological direction left-to-right; experimental; PMID:24166732, PMID:26239156); STEHIDRAFT_73029, Delta(6)-protoilludene synthase STEHIDRAFT_73029 (P9WEW2; physiological direction left-to-right; experimental; PMID:24166732, PMID:26239156)
- Armillaria ostoyae (Armillaria root rot fungus): PRO1, Delta(6)-protoilludene synthase (A0A284RNH4; by similarity)

Literature: PMID:24166732, PMID:21148562
